Transcription factor: EGR1 (early growth response 1)
Species: Homo sapiens
Database: CollecTRI
Content: signed transcription factor to target gene interactions collected from curated and text-mined resources

Activated targets (166):
- SIVA1: ExTRI, NTNU curated; PMID 24451137
- PTEN: ExTRI, GEREDB, NTNU curated, TRRUST; PMID 11781575, 12917634, 15231710, 15517593, 16138117, 16424010, 17330857, 17479230, 17516844, 18062928, 18324520, 20514024 and 3 more
- CTSL: ExTRI, NTNU curated; PMID 9299571
- TGFB1: CytReg, ExTRI; PMID 10783396, 11707452, 16138117, 16702209, 17916653, 20417179, 20690147, 26279418, 8051207, 8058069, 8794351, 8876223
- SOCS1: ExTRI, NTNU curated, Pavlidis2021; PMID 15545275
- PCSK2: GEREDB, SIGNOR, TRRUST; PMID 9359835
- COL4A2: SIGNOR; PMID 21931594
- LDLR: DoRothEA-A, ExTRI, HTRI, NTNU curated, TRRUST; PMID 12235180, 12947119, 16563127
- PER1: ExTRI, Pavlidis2021; PMID 19616057, 26471974
- IL1B: ExTRI, GEREDB; PMID 10202038, 12637574, 12734378, 15569263, 16601242, 17631285, 18044710, 22455954, 7823937, 8709978
- HBEGF: ExTRI, NTNU curated; PMID 20190820
- FLT1 (fms related receptor tyrosine kinase 1): DoRothEA-A, ExTRI, HTRI, NTNU curated, TRRUST; PMID 10669633, 10828020
- CCND1: DoRothEA-A, ExTRI, HTRI, NTNU curated, TRRUST; PMID 11502738, 16267018, 16547599, 16926376, 19850937, 20590664, 23872169, 9407106
- SYN1: ExTRI, GEREDB, TRRUST; PMID 15381251, 15523672, 8195167
- CCL4: GEREDB; PMID 12734378, 15569263
- DLK1: ExTRI, TFactS; PMID 11168353
- ACHE: DoRothEA-A, ExTRI, TFactS, TRRUST; PMID 7559515, 7829523, 9571041, 9789819
- PTGS2: GEREDB, TRRUST; PMID 15517885, 17032742, 20546888, 20624458
- DUSP4: ExTRI, NTNU curated; PMID 11591707, 16849326
- COL4A1: SIGNOR; PMID 21931594
- VCAN: Pavlidis2021; PMID 18556777
- GCLC: ExTRI, NTNU curated; PMID 19798679, 22174042
- ENG: ExTRI, NTNU curated; PMID 12433697
- SPP1: ExTRI, NTNU curated; PMID 19557503, 20417179
- SOX18: ExTRI, GEREDB, NTNU curated, Pavlidis2021, TRRUST; PMID 20054233
- TNC: GEREDB; PMID 11741812
- HYAL1: SIGNOR, TRRUST; PMID 18718911
- IL13: CytReg, ExTRI, GEREDB; PMID 16317093, 16951379, 17556359, 18569387, 21841136
- ALOX5AP: ExTRI, GEREDB; PMID 20448047
- RRAD: ExTRI, NTNU curated; PMID 21559360
- SP1: ExTRI, GEREDB; PMID 11956220, 12637574, 18044710, 20204374, 20427719
- PER2: ExTRI, NTNU curated, Pavlidis2021; PMID 23816566
- FYN: ExTRI, GEREDB; PMID 19131339
- ICAM1 (intercellular adhesion molecule 1): ExTRI, NTNU curated; PMID 15155664, 8666932, 8773576
- HPSE: ExTRI, Pavlidis2021, SIGNOR, TRRUST; PMID 14522979, 15709168, 16007175, 16093249, 16901744, 17656651, 20403028, 22106160
- ABCB1: ExTRI, SIGNOR, TFactS, TRRUST; PMID 10392899, 10860921, 11488907, 11734301, 23478574, 7565762
- LHCGR: ExTRI, GEREDB; PMID 12021067, 17032742
- TBXA2R: DoRothEA-A, ExTRI, HTRI, NTNU curated, SIGNOR, TRRUST; PMID 18698092, 19067769, 19747485
- NPY: ExTRI, GEREDB, NTNU curated; PMID 9572272
- PPP1R1B: ExTRI, NTNU curated; PMID 22593050
- ABCA2: ExTRI, NTNU curated; PMID 12560508
- ATG4B: GEREDB; PMID 18830406
- ID2 (inhibitor of DNA binding 2): ExTRI, NTNU curated, Pavlidis2021; PMID 17631285
- CDKN1A: DoRothEA-A, ExTRI, HTRI, TRRUST; PMID 11502738, 12690110, 17307334, 18316600, 19508870, 20368687, 21642427, 24384380
- TIMP3: GEREDB; PMID 12571843
- CXCL8: CytReg, ExTRI, TRRUST; PMID 15517885, 16103054, 17471497, 18281687, 18988806, 19526316, 19837667, 23632636, 24337575
- SYN2: ExTRI, NTNU curated, TRRUST; PMID 19842069, 7592648
- UCP1: ExTRI, NTNU curated; PMID 18780286
- EREG: GEREDB; PMID 20190820
- CXCL1: ExTRI, NTNU curated; PMID 23872552
- SRF: ExTRI, NTNU curated; PMID 10330138, 10602487
- RAG2: ExTRI, GEREDB, NTNU curated; PMID 17922653
- NR4A1: ExTRI, NTNU curated; PMID 8413214
- ADAMTS13: NTNU curated; PMID 19925787, 22433566
- FASLG: CytReg, ExTRI, NTNU curated, TRRUST; PMID 11745351, 11909874, 14563113, 15155664, 15173177, 19032775, 23832418, 9915863
- CLEC7A: GEREDB; PMID 19365618
- ELK1: DoRothEA-A, HTRI, TFactS; PMID 18061571
- COL7A1: SIGNOR; PMID 21931594
- CDKN2B: ExTRI, NTNU curated; PMID 20121949
- SOD1: ExTRI, GEREDB, SIGNOR, TFactS, TRRUST; PMID 12517959, 9867871
- NFKB1: ExTRI, NTNU curated, TRRUST; PMID 10671503, 9053449
- KL: ExTRI, GEREDB; PMID 19913601
- SLC9A2: ExTRI, NTNU curated; PMID 15976391, 22052014
- NGB (neuroglobin): ExTRI, NTNU curated; PMID 22239089
- GADD45A (growth arrest and DNA damage inducible alpha): ExTRI, NTNU curated; PMID 15616591
- ACE: ExTRI, TFactS, TRRUST; PMID 11713104, 12433834, 14679188, 18577431, 9737980
- TF: GOA; PMID 20018936
- SELP: ExTRI, NTNU curated; PMID 16585567
- CSPG4: Pavlidis2021; PMID 18556777
- GAD1: ExTRI, GEREDB; PMID 18606818, 20881131
- NDRG1 (N-myc downstream regulated 1): ExTRI, NTNU curated; PMID 17909017, 20348948, 23212942
- IL2: CytReg, ExTRI, NTNU curated, TFactS, TRRUST; PMID 10656874, 12560487, 17142725, 19915002, 20680391, 7673240, 8773576, 9756940
- PRDM1: ExTRI, NTNU curated; PMID 18604866
- ATF3: DoRothEA-A, ExTRI, HTRI, NTNU curated, TRRUST; PMID 16079301, 16489044, 17764926, 18719024, 21205742
- HIF1A (hypoxia inducible factor 1 subunit alpha): DoRothEA-A, ExTRI, HTRI, NTNU curated, Pavlidis2021, TRRUST; PMID 18506761, 20448047
- ID3: ExTRI, GEREDB; PMID 17878368, 17922653
- PDGFA: DoRothEA-A, ExTRI, HTRI, NTNU curated; PMID 10364563, 10446131, 10982796, 11348873, 15297375, 16103054, 7499234, 9242190, 9321833, 9351401, 9453298, 9616225
- EAPP: DoRothEA-A, ExTRI, GEREDB, HTRI, TRRUST; PMID 18588995
- LMTK2: TRRUST; PMID 15289351
- CD19: DoRothEA-A, ExTRI, HTRI, TFactS; PMID 9233624
- IL4: CytReg, ExTRI; PMID 19915002, 21841136
- TCF4: GEREDB, TFactS, TRRUST; PMID 18798221
- NAB2: DoRothEA-A, ExTRI, GEREDB, HTRI, NTNU curated, SIGNOR, TRRUST; PMID 10514413, 16260776, 17631285, 17967787, 19374880, 19888474, 20506119, 20690147, 21559360, 8668170, 9774344
- OSM: CytReg, ExTRI; PMID 15144614, 19032775
- CCL2: CytReg, ExTRI; PMID 18281687, 24337575
- PNMT: ExTRI, GEREDB, NTNU curated, TFactS; PMID 11259503, 12021400, 12694408, 16926281, 19220706, 19539715, 20654592, 21046459, 7615530, 7744747, 8063705, 8858914 and 2 more
- BRCA1: ExTRI, NTNU curated; PMID 23433111
- PKD2 (polycystin 2, transient receptor potential cation channel): ExTRI, NTNU curated; PMID 9359835
- EGFR: ExTRI, TFactS, TRRUST; PMID 11830539, 15863471, 16170359, 16750517, 17230532, 23763269
- SERPINE1: ExTRI, GOA, NTNU curated; PMID 10783396, 17967787, 20018936
- BCL2A1: GEREDB; PMID 17257596
- COL11A1: SIGNOR; PMID 21931594
- KLF5: ExTRI, NTNU curated; PMID 10865841, 11795310, 15098654
- BCAR1: ExTRI, SIGNOR, TRRUST; PMID 22431919
- SOD2: ExTRI, GEREDB, NTNU curated; PMID 11511524, 11560779, 12083788, 19696404
- MMP14: ExTRI, GOA, TRRUST; PMID 10428849, 12093818, 12118097, 14979875, 17158885, 18277865, 18568943, 19326468
- BAX: ExTRI, NTNU curated, Pavlidis2021; PMID 19137013
- TNF (tumor necrosis factor): CytReg, ExTRI, GEREDB, Pavlidis2021, TFactS, TRRUST; PMID 10419778, 10913190, 11520792, 11739517, 11856733, 11997234, 12509451, 12560487, 14722058, 14767560, 15640148, 15659537 and 15 more
- ALOX5: DoRothEA-A, ExTRI, HTRI, TRRUST; PMID 10436859, 15517885, 16364163, 9062372, 9698605, 9806899
- APOA1: ExTRI, TFactS; PMID 12107072, 7896852, 8175747
- TIMP2 (TIMP metallopeptidase inhibitor 2): GEREDB; PMID 12571843
- FGF2 (fibroblast growth factor 2): ExTRI, TRRUST; PMID 15247255, 16818645, 20053757, 8702507, 9178905
- PDGFB: ExTRI, TFactS, TRRUST; PMID 11222751, 16092976, 21368226, 8596917, 9488709
- ID1: ExTRI, NTNU curated; PMID 18842581, 21506108
- FN1: DoRothEA-A, ExTRI, HTRI, TFactS, TRRUST; PMID 10783396, 15608673, 16138117, 9933644
- PDX1: ExTRI, NTNU curated; PMID 17150967
- ADAMTS16: GEREDB; PMID 19635554
- IL15: CytReg; PMID 19032775
- LHB: ExTRI, NTNU curated, Pavlidis2021, SIGNOR, TFactS, TRRUST; PMID 10082522, 10318795, 10319325, 10935547, 11328855, 11518799, 11682622, 11781541, 11818496, 12039067, 14681221, 14766009 and 20 more
- GSN: ExTRI, NTNU curated; PMID 18204200
- TMPO: ExTRI, TRRUST; PMID 19747485
- SLC6A6 (solute carrier family 6 member 6): GEREDB; PMID 11140355
- IGF2: DoRothEA-A, ExTRI, HTRI, TFactS, TRRUST; PMID 10606246, 11336542, 14517213, 8276819, 8634146, 9610618
- MYH10: ExTRI, GEREDB; PMID 11795310
- TIMP1: ExTRI, NTNU curated; PMID 12571843
- KLF4 (KLF transcription factor 4): ExTRI, NTNU curated; PMID 22854048
- CXCL5: CytReg; PMID 24337575
- AREG: ExTRI, GEREDB; PMID 20103632, 20190820
- CAT: ExTRI, TFactS; PMID 11479230
- CDK5R1: TRRUST; PMID 15289351
- GNAQ: ExTRI, GEREDB, Pavlidis2021; PMID 16995904, 18989526, 23802749
- EPO: Pavlidis2021; PMID 24695083
- GFAP: ExTRI, NTNU curated; PMID 20414733
- PTPRZ1: Pavlidis2021; PMID 18556777
- UBE2S: TRRUST; PMID 18780286
- FOS: ExTRI, GOA; PMID 22514307, 22903616, 8336701, 9813041
- VEGFA: DoRothEA-A, ExTRI, HTRI, NTNU curated, Pavlidis2021, TFactS, TRRUST; PMID 15517885, 15737464, 19526316, 20489156, 9049304
- RBL2 (RB transcriptional corepressor like 2): ExTRI, TRRUST; PMID 22431919
- SLC9A3: DoRothEA-A, ExTRI, HTRI, SIGNOR, TRRUST; PMID 16464174, 21537610, 21600882
- MYH6: ExTRI, NTNU curated; PMID 2071571
- SLC4A2: ExTRI, NTNU curated, SIGNOR, TRRUST; PMID 22228178, 23121767
- IL12A: ExTRI, NTNU curated; PMID 15289351, 17117479
- COL1A1: GEREDB; PMID 12553721
- APEX1: ExTRI, GEREDB; PMID 15788231, 18324520
- EP300: Pavlidis2021, TFactS, TRRUST; PMID 15225550, 15635605, 18798221, 20414733
- TP53: ExTRI, TRRUST; PMID 12755686, 15958557, 16990849, 17822668, 9242687
- GDF15: ExTRI, GEREDB, SIGNOR, TRRUST; PMID 14662774, 15509713, 17191121, 17715378, 18801729, 24440808
- TOPBP1: ExTRI, NTNU curated; PMID 16831524
- PTP4A1: TFactS, TRRUST; PMID 9988683
- CHGB: ExTRI, NTNU curated; PMID 16987240, 21257751
- F2R: ExTRI, NTNU curated; PMID 17942914
- PENK: GEREDB; PMID 7948847
- CHRNE: GEREDB; PMID 15147836
- PLAUR: TRRUST; PMID 21283769
- PLAU: TRRUST; PMID 21283769
- STIM1: ExTRI, Pavlidis2021, TRRUST; PMID 17307334, 20123987
- RCAN1: ExTRI, NTNU curated; PMID 19124655
- PDGFC: ExTRI, SIGNOR, TRRUST; PMID 15247255, 18272536
- GDNF: ExTRI, NTNU curated, TRRUST; PMID 19721135, 21354245, 9729303
- CD44: ExTRI, TFactS; PMID 12670907, 15155664, 15923644, 20357818, 8628295, 8666932, 8773576
- CACNA1H: ExTRI, NTNU curated, Pavlidis2021, TRRUST; PMID 22431737, 23929524
- NGFR (nerve growth factor receptor): ExTRI, NTNU curated; PMID 17916431, 8846003
- TH: ExTRI, TFactS, TRRUST; PMID 10842166, 12670703, 16515541, 20124442, 20965158, 24227652
- IGF1R: ExTRI, NTNU curated; PMID 19965784, 22115966
- RAD51: ExTRI, TFactS; PMID 16398215
- BCL2L11: ExTRI, GEREDB, NTNU curated; PMID 20676141, 21451041
- GADD45B: ExTRI, NTNU curated; PMID 15616591
- CCN1: ExTRI, NTNU curated; PMID 21995436
- NR3C1: ExTRI, NTNU curated; PMID 15220929, 16262207, 17301183, 17853270, 22826348, 9015328
- CHGA (chromogranin A): DoRothEA-A, ExTRI, NTNU curated, SIGNOR, TFactS, TRRUST; PMID 12456801, 17889508
- CYP2B6: ExTRI, SIGNOR, TRRUST; PMID 18303024, 19467232
- TNFRSF1B: ExTRI, NTNU curated; PMID 8846003
- F3: DoRothEA-A, ExTRI, GEREDB, HTRI, NTNU curated, Pavlidis2021, TFactS, TRRUST; PMID 10329706, 10339488, 10551840, 10674404, 10707957, 11520792, 11594561, 11978801, 12483323, 12600889, 15492129, 16037570 and 7 more
- COL10A1: SIGNOR; PMID 21931594
- MST1R: ExTRI, Pavlidis2021; PMID 22095683, 23337910
- NCAN: Pavlidis2021; PMID 18556777

Repressed targets (43):
- ACTA2 (actin alpha 2, smooth muscle): ExTRI, NTNU curated; PMID 19261809
- ADRB1 (adrenoceptor beta 1): TFactS
- AR (androgen receptor): ExTRI, TRRUST; PMID 12890669, 15517885
- ATP2A2 (ATPase sarcoplasmic/endoplasmic reticulum Ca2+ transporting 2): ExTRI, GEREDB; PMID 10625299, 18612190, 8977381
- BCL2 (BCL2 apoptosis regulator): ExTRI, NTNU curated; PMID 9714058
- BIRC5 (baculoviral IAP repeat containing 5): ExTRI, GEREDB, NTNU curated, Pavlidis2021; PMID 18027854, 19767411, 19837979
- BNIP3 (BCL2 interacting protein 3): GEREDB, Pavlidis2021; PMID 16908043
- CASP1 (caspase 1): ExTRI, GEREDB; PMID 20635349
- CASQ1 (calsequestrin 1): ExTRI, NTNU curated; PMID 19103607
- CAVIN1 (caveolae associated protein 1): ExTRI, NTNU curated; PMID 23091071
- CDC20 (cell division cycle 20): ExTRI, GEREDB, NTNU curated; PMID 17372985
- COL2A1 (collagen type II alpha 1 chain): ExTRI, TFactS; PMID 12637574, 18044710
- CSF1 (colony stimulating factor 1): CytReg, ExTRI; PMID 8407965, 9819371
- DBH (dopamine beta-hydroxylase): ExTRI, TFactS; PMID 18190898
- EGR1 (early growth response 1): ExTRI, GOA, NTNU curated; PMID 10399797, 10826704, 15225550, 19365618, 20018936, 22053691, 7609158, 8349585, 9282327
- FAS (Fas cell surface death receptor): ExTRI, GEREDB, NTNU curated, SIGNOR, TFactS, TRRUST; PMID 10508276, 12556466, 14751836, 15155664, 9300687
- FCER2 (Fc epsilon receptor II): GEREDB, SIGNOR, TFactS, TRRUST; PMID 9300687
- HSD11B2 (hydroxysteroid 11-beta dehydrogenase 2): ExTRI, SIGNOR, TRRUST; PMID 15659537, 20427719
- IFNGR1 (interferon gamma receptor 1): ExTRI, NTNU curated; PMID 23935197
- IL6 (interleukin 6): ExTRI, TRRUST; PMID 15517885, 18281687, 23184950, 23632636, 24453276
- KLK3 (kallikrein related peptidase 3): TRRUST; PMID 15517885
- MET (MET proto-oncogene, receptor tyrosine kinase): ExTRI, GEREDB; PMID 12569082
- MMP12 (matrix metallopeptidase 12): ExTRI, NTNU curated; PMID 10364249
- MMP2 (matrix metallopeptidase 2): ExTRI, NTNU curated; PMID 22885662
- MMP9 (matrix metallopeptidase 9): ExTRI, GEREDB; PMID 20332214, 20472833
- MYB (MYB proto-oncogene, transcription factor): DoRothEA-A, ExTRI, HTRI, NTNU curated, TFactS, TRRUST; PMID 7559553
- PGP (phosphoglycolate phosphatase): ExTRI, NTNU curated; PMID 9915860
- PNPLA2 (patatin like domain 2, triacylglycerol lipase): ExTRI, NTNU curated; PMID 23858058, 24742676
- PPARG (peroxisome proliferator activated receptor gamma): DoRothEA-A, ExTRI, HTRI, NTNU curated, SIGNOR, TRRUST; PMID 12011097, 22455954, 29212876
- PSEN2 (presenilin 2): ExTRI, NTNU curated, TRRUST; PMID 14585504
- PSMB9 (proteasome 20S subunit beta 9): ExTRI, GEREDB; PMID 16452686
- PTPN1 (protein tyrosine phosphatase non-receptor type 1): ExTRI, GEREDB, NTNU curated; PMID 11316810
- RELA (RELA proto-oncogene, NF-kB subunit): ExTRI, TFactS; PMID 10671503, 20427719
- RRM2B (ribonucleotide reductase regulatory TP53 inducible subunit M2B): ExTRI, NTNU curated; PMID 24214128
- SERPINI1 (serpin family I member 1): GEREDB; PMID 10656253
- SLC8A1 (solute carrier family 8 member A1): ExTRI, GEREDB, NTNU curated; PMID 15621046
- SREBF1 (sterol regulatory element binding transcription factor 1): ExTRI, GEREDB, NTNU curated; PMID 18068676, 22292946
- TAP1 (transporter 1, ATP binding cassette subfamily B member): GEREDB; PMID 16452686
- TERT (telomerase reverse transcriptase): ExTRI, GEREDB; PMID 18460021
- TGFBR2 (transforming growth factor beta receptor 2): ExTRI, GEREDB, Pavlidis2021, TRRUST; PMID 10982796, 12237943, 20621662
- THBS1 (thrombospondin 1): ExTRI, GEREDB, Pavlidis2021; PMID 18757417, 20635349, 24053448, 7798257
- TNFSF10 (TNF superfamily member 10): ExTRI, GEREDB, TRRUST; PMID 14557062, 17932312, 19724854, 23416169
- WNT4 (Wnt family member 4): DoRothEA-A, ExTRI, HTRI, TRRUST; PMID 18281035, 21436631

Targets with no sign in the literature, counted as activated by default (151):
- ABL1: ExTRI; PMID 11316810
- ACKR3: ExTRI; PMID 22355284
- ACVR1: ExTRI, NTNU curated; PMID 24047559
- AGER: ExTRI; PMID 18390831
- AKR1B1: TRRUST; PMID 12890669
- AKT1: ExTRI; PMID 18612190
- ALAS1: ExTRI; PMID 21044876
- APC: ExTRI; PMID 17932312
- APP: ExTRI; PMID 15743889, 19326468
- ARC: ExTRI, NTNU curated; PMID 16287845
- BAG3: ExTRI; PMID 18469860
- BCR: ExTRI; PMID 11316810
- BLOC1S3 (biogenesis of lysosomal organelles complex 1 subunit 3): ExTRI; PMID 7745729
- BMI1: ExTRI, NTNU curated; PMID 23483971
- CAMK2A: ExTRI; PMID 12421350
- CAV1: ExTRI, NTNU curated; PMID 23091071
- CCL25: ExTRI; PMID 14557062
- CCNA2 (cyclin A2): ExTRI, NTNU curated; PMID 15492009
- CCND2: TRRUST; PMID 20590664
- CCND3: ExTRI; PMID 18160048
- CCR5: ExTRI, NTNU curated; PMID 15569263
- CD28: ExTRI, TRRUST; PMID 10510368, 11342633
- CD40LG: CytReg, ExTRI, GEREDB; PMID 16393964, 19032775
- CD74: ExTRI; PMID 8955189
- CD79A: ExTRI; PMID 18641300
- CD82: ExTRI; PMID 10982796
- CDH1: ExTRI; PMID 21297666, 21375733
- CDH5: ExTRI, GEREDB; PMID 18988806
- CDKN1C: ExTRI, NTNU curated; PMID 17986608, 18513743
- CFC1: ExTRI; PMID 16601206
- CGB8: ExTRI; PMID 17872365
- CHRNA7: ExTRI; PMID 10693923, 24412748, 9254668
- CIDEC: ExTRI; PMID 24742676
- CISH: ExTRI; PMID 10319325, 19798679, 20506119
- CLDN3: ExTRI; PMID 16858414
- COL1A2: ExTRI, NTNU curated; PMID 11169739, 12729460, 16702209
- CP: TFactS
- CREBBP (CREB binding lysine acetyltransferase): ExTRI, NTNU curated, Pavlidis2021; PMID 15225550
- CSF1R: ExTRI; PMID 22772753
- CSF3: CytReg, GEREDB; PMID 17171647, 19032775
- CTNNA1: ExTRI; PMID 19597464
- CTNNB1: ExTRI, NTNU curated; PMID 18798221
- CXCL12: ExTRI; PMID 15816868
- CXCL2: GEREDB; PMID 16423862
- DEFB4B: ExTRI; PMID 20554967
- DLD: ExTRI; PMID 18174897
- DMRT1: ExTRI, TRRUST; PMID 11870074
- DRD2: ExTRI, NTNU curated; PMID 12421350
- EGF: ExTRI; PMID 10395376, 18844239, 19913601, 20472833, 22198386, 22433566, 22593802, 24470481
- EGR2: ExTRI; PMID 9915863
- EPHB2: ExTRI; PMID 14770179, 8702507
- FAP: ExTRI, SIGNOR, TRRUST; PMID 20515787
- FCER1G: ExTRI; PMID 9300687
- FOXP3: IntAct; PMID 19109157
- GAPDH: ExTRI; PMID 1625685
- GAST: ExTRI; PMID 17889508
- GCG: ExTRI; PMID 18446785
- GCK: ExTRI; PMID 20929976
- GGPS1: ExTRI, TRRUST; PMID 21224049, 21983072
- GH1: ExTRI; PMID 9813041
- GHRHR: ExTRI; PMID 19557503
- GLB1: ExTRI; PMID 8955189, 9681412
- GNA11: ExTRI; PMID 23802749
- GNRH1: ExTRI; PMID 11328855
- GSK3B: ExTRI; PMID 17574220
- HES1: ExTRI; PMID 22308296
- HMGN3: ExTRI; PMID 22355284
- HMOX1: ExTRI, NTNU curated; PMID 11222374
- HSPA4: ExTRI; PMID 12915945
- IFNG: CytReg, ExTRI, TRRUST; PMID 19915002, 8900159
- IGFBP6: ExTRI; PMID 20635349
- IGHE: ExTRI; PMID 16317093
- IL17A: ExTRI; PMID 15640148
- IL1A: ExTRI; PMID 10202038
- IL2RB: TRRUST; PMID 9199305
- IL3: CytReg, ExTRI, GEREDB, TRRUST; PMID 18928619, 19426596, 8035792
- IMPDH2: TRRUST; PMID 7896827
- INHBA: ExTRI; PMID 15961509
- INS: ExTRI; PMID 11403719, 1625685, 16543365, 17150967, 17379398, 23858058
- KAT2B: ExTRI; PMID 20130956
- KRAS: ExTRI; PMID 11502738
- KRT5: ExTRI; PMID 24647588
- LAT: ExTRI; PMID 9200069
- LMO1: ExTRI; PMID 22355284
- LMO3: ExTRI; PMID 22355284
- LPIN1: ExTRI; PMID 19434369
- LTB: CytReg, ExTRI, TRRUST; PMID 15910501, 8786306
- MAML1: ExTRI; PMID 23029358, 24473123
- MAOA: ExTRI; PMID 15279563
- MAOB: ExTRI; PMID 11956220, 14697878
- MAP1LC3A: ExTRI, NTNU curated; PMID 20479004
- MAP3K1: ExTRI; PMID 12421350
- MDM2: ExTRI; PMID 12755686
- MIP: ExTRI; PMID 16344600
- MMP1: ExTRI; PMID 20395449
- NF1: ExTRI; PMID 15297375
- NGF: ExTRI; PMID 8939459
- NOS1: ExTRI; PMID 11835312
- NPPA: ExTRI; PMID 8417355
- OCM2 (oncomodulin 2): ExTRI; PMID 12947119
- PCYT2: ExTRI; PMID 18583706
- PECAM1: ExTRI, NTNU curated; PMID 8955189
- PGF: ExTRI; PMID 20448047
- PGK1: ExTRI; PMID 16467859
- PIK3C3: ExTRI; PMID 15449318
- PIK3R1: ExTRI; PMID 11502738, 15449318
- PIN1: ExTRI; PMID 19995909
- PLAT: ExTRI; PMID 11488907
- PLPP1: ExTRI; PMID 22355284
- POR: TRRUST; PMID 10864447
- PRKCA: ExTRI; PMID 11488907
- PRKCE: ExTRI; PMID 18945988, 20733009, 23427086
- PRKCG: ExTRI; PMID 10082522, 11149911, 11336542, 12694408, 18062928, 23091071
- PTGES: ExTRI, GEREDB, SIGNOR, TRRUST; PMID 14722058, 19115247, 20546888, 20688046, 21983014
- RB1: ExTRI, NTNU curated; PMID 8242609
- RBP1 (retinol binding protein 1): ExTRI; PMID 16012519
- RET: ExTRI, GEREDB, NTNU curated; PMID 12406571
- RHD: ExTRI; PMID 11591707, 17379398
- RPS6KA1: ExTRI; PMID 23248776
- SELE: ExTRI; PMID 15816868
- SF1: ExTRI; PMID 11518799
- SGK1: ExTRI; PMID 16452686
- SLC10A4: ExTRI; PMID 11336542
- SLC12A5: ExTRI; PMID 22355284
- SLC31A1: ExTRI; PMID 9867871
- SLC5A5: ExTRI; PMID 21386735, 24647588
- SLIT2: ExTRI; PMID 22355284
- SNAI1: GEREDB; PMID 19462441
- SNAI2: GEREDB; PMID 19462441
- SPINT1: ExTRI; PMID 18769935
- SPRY1: ExTRI, NTNU curated, TRRUST; PMID 21826097
- SPTBN1: ExTRI; PMID 24603130
- SRC: ExTRI; PMID 23091071
- STMN1: ExTRI, NTNU curated, TRRUST; PMID 19786090
- SUMO1 (small ubiquitin like modifier 1): ExTRI; PMID 24089016
- TCF7L2 (transcription factor 7 like 2): ExTRI, NTNU curated; PMID 22005519
- TFG: ExTRI; PMID 16344600
- TFPI2: GEREDB, TRRUST; PMID 12757776
- TGFA: ExTRI; PMID 9407106
- TGM7: ExTRI; PMID 14662774
- TKT: ExTRI; PMID 10395376, 15788231, 8035803, 9143908
- TNFSF11: ExTRI; PMID 20671239
- TOE1 (target of EGR1, exonuclease): TRRUST; PMID 19508870
- TOP3A: ExTRI; PMID 9610618
- TP73: DoRothEA-A, ExTRI, HTRI, TRRUST; PMID 10574463, 16990849, 17822668
- TRPM3 (transient receptor potential cation channel subfamily M member 3): ExTRI; PMID 21257751
- UBC: ExTRI; PMID 12903198, 18174897
- VAMP2: DoRothEA-A, ExTRI, HTRI, NTNU curated; PMID 8774732
- VGF: ExTRI; PMID 8939459
- YBX1: ExTRI; PMID 19261809
- YES1: ExTRI; PMID 19137013
